Heat map and DEGs expression profiles of genes associated with phenylpropanoid biosynthetic pathway, (B) heat map showing the different expression profiles of genes involved in the terpene biosynthesis pathway
Transcriptomic analysis of Dubas bug (Ommatissus lybicus Bergevin) infestation to Date Palm. Abdul Latif Khan, et al. Sci Rep. 2020;10:11505. PMC7359322, F6

(A) Heat map and DEGs expression profiles of genes associated with phenylpropanoid biosynthetic pathway, (B) heat map showing the different expression profiles of genes involved in the terpene biosynthesis pathway. Adapted from Zulak and Bohmanu, Liu et al. DEGs with an adjusted p value (padj) < 0.05 were differentially expressed. AACT, acetyl-CoA acetyltransferase; HMGR, hydroxymethylglutaryl-CoA reductase; HMGS, hydroxymethylglutaryl-CoA synthase; MVK, mevalonate kinase; MVD, mevalonate diphosphate decarboxylase; PMK, phosphomevalonate kinase; DXS, 1-deoxy-d-xylulose 5-phosphate synthase; DXR, 1-deoxy-d-xylulose-5-phosphate reductoisomerase; CMK, 4-diphosphocytidyl-2-C-methyl-d-erythritol kinase; HDS, (E)-4-hydroxy-3-methylbut-2-enyl-diphosphate synthase; MCT, 2-C-methyl-d-erythritol 4-phosphate cytidylyltransferase; MDS, 2-C-methyl-d-erythritol 2,4-cyclodiphosphate synthase; IDI, isopentenyl di-phosphate isomerase; HDR, 4-hydroxy-3-methylbut-2-enyl diphosphate reductase; FPPS, farnesylpyrophosphate synthase; GGPPS, geranylgeranyl diphosphate synthase; GPPS, geranyl diphosphate synthase; DTPS, diterpene synthase; MTPS, monoterpene synthase; STPS, sesquiterpene synthase

Candidate Homo sapiens genes, from OCR of the figure and alias matching: MVK, MVP, COMT, ME2, CPP, CAD, MVD, KLHL27
